Galactose (part 2 of 2)
Rattus norvegicus, Comparative Toxicogenomics Database, MeSH D005690

- Galactose results in increased collagen biosynthetic process, in Heart (PMID 30367734)
- Finasteride inhibits the reaction [[Galactose results in increased detection of oxidative stress] which results in increased abundance of 4-hydroxy-2-nonenal], in Heart (PMID 39265715)
- Galactose results in increased detection of oxidative stress (PMID 25892055)
- Galactose results in increased detection of oxidative stress, in Cell Line, Tumor (PMID 25892055)
- Galactose results in increased detection of oxidative stress, in Heart (PMID 39265715)
- [Galactose results in increased detection of oxidative stress] which results in increased abundance of 4-hydroxy-2-nonenal, in Heart (PMID 39265715)
- Saponins inhibits the reaction [Galactose results in increased detection of oxidative stress] (PMID 25892055)
- Galactose results in increased DNA catabolic process, endonucleolytic, in Liver (PMID 32295448)
- Galactose promotes the reaction [Sunitinib results in decreased energy homeostasis], in Myoblasts, Cardiac, Cell Line (PMID 31445075)
- Galactose promotes the reaction [[Sunitinib results in decreased energy homeostasis] which results in decreased abundance of Adenosine Triphosphate], in Myoblasts, Cardiac, Cell Line (PMID 31445075)
- [Doxorubicin affects galactose metabolic process] which results in decreased abundance of Galactose, in Serum (PMID 34273911)
- [Genistein affects galactose metabolic process] which results in decreased abundance of Galactose, in Plasma (PMID 39954026)
- [[Vitamin E co-treated with Methomyl] affects galactose metabolic process] which results in decreased abundance of Galactose, in Urine (PMID 28425351)
- [[Vitamin E co-treated with Methomyl] affects galactose metabolic process] which results in decreased abundance of Galactose, in Plasma (PMID 28425351)
- [Vorinostat affects galactose metabolic process] which results in decreased abundance of Galactose, in Serum (PMID 28084089)
- Galactose results in decreased glutathione biosynthetic process, in Liver (PMID 17211565)
- Galactose results in decreased glutathione biosynthetic process, in Brain (PMID 17211565)
- Quercetin inhibits the reaction [Galactose results in decreased glutathione biosynthetic process], in Liver (PMID 17211565)
- Quercetin inhibits the reaction [Galactose results in decreased glutathione biosynthetic process], in Brain (PMID 17211565)
- Galactose affects glutathione metabolic process, in Testis (PMID 32295448, 35259467)
- Galactose affects glutathione metabolic process, in Liver (PMID 32295448)
- [Galactose affects glutathione metabolic process] which results in decreased abundance of Glutathione, in Testis (PMID 32295448, 35259467)
- [Galactose affects glutathione metabolic process] which results in decreased abundance of Glutathione, in Liver (PMID 32295448)
- sodium arsenite promotes the reaction [[Galactose affects glutathione metabolic process] which results in decreased abundance of Glutathione], in Testis (PMID 35259467)
- Galactose results in decreased glutathione peroxidase activity, in Cerebral Cortex (PMID 25892055)
- Galactose results in decreased glutathione peroxidase activity, in Liver (PMID 17211565)
- Galactose results in decreased glutathione peroxidase activity, in Brain (PMID 17211565)
- Quercetin inhibits the reaction [Galactose results in decreased glutathione peroxidase activity], in Brain (PMID 17211565)
- Quercetin inhibits the reaction [Galactose results in decreased glutathione peroxidase activity], in Liver (PMID 17211565)
- Saponins inhibits the reaction [Galactose results in decreased glutathione peroxidase activity], in Cerebral Cortex (PMID 25892055)
- Galactose affects glutathione transferase activity, in Testis (PMID 32295448)
- Galactose results in increased glutathione transferase activity, in Liver (PMID 32295448)
- agomelatine inhibits the reaction [[Galactose affects lipid catabolic process] which results in increased abundance of Malondialdehyde], in Hippocampus (PMID 34673010)
- candesartan inhibits the reaction [[Galactose affects lipid catabolic process] which results in increased abundance of Malondialdehyde], in Brain (PMID 34906534)
- Galactose affects lipid catabolic process, in Brain (PMID 34906534)
- Galactose affects lipid catabolic process, in Hippocampus (PMID 34673010)
- Galactose affects lipid catabolic process, in Testis (PMID 35259467)
- [Galactose affects lipid catabolic process] which results in increased abundance of Malondialdehyde, in Brain (PMID 34906534)
- [Galactose affects lipid catabolic process] which results in increased abundance of Malondialdehyde, in Hippocampus (PMID 34673010)
- [Galactose affects lipid catabolic process] which results in increased abundance of Malondialdehyde, in Testis (PMID 35259467)
- Galactose results in increased lipid catabolic process, in Cerebral Cortex (PMID 25892055)
- Galactose results in increased lipid catabolic process, in Liver (PMID 17211565)
- Galactose results in increased lipid catabolic process, in Brain (PMID 17211565)
- Melatonin inhibits the reaction [[Galactose affects lipid catabolic process] which results in increased abundance of Malondialdehyde], in Hippocampus (PMID 34673010)
- Quercetin inhibits the reaction [Galactose results in increased lipid catabolic process], in Liver (PMID 17211565)
- Quercetin inhibits the reaction [Galactose results in increased lipid catabolic process], in Brain (PMID 17211565)
- Saponins inhibits the reaction [Galactose results in increased lipid catabolic process], in Cerebral Cortex (PMID 25892055)
- sodium arsenite promotes the reaction [[Galactose affects lipid catabolic process] which results in increased abundance of Malondialdehyde], in Testis (PMID 35259467)
- [Aluminum Chloride co-treated with Galactose] affects lipid metabolic process, in Hippocampus (PMID 36683009)
- [[Aluminum Chloride co-treated with Galactose] affects lipid metabolic process] which affects the abundance of Phosphatidylcholines, in Hippocampus (PMID 36683009)
- [[Aluminum Chloride co-treated with Galactose] affects lipid metabolic process] which affects the abundance of Phosphatidylserines, in Hippocampus (PMID 36683009)
- [[Aluminum Chloride co-treated with Galactose] affects lipid metabolic process] which results in decreased abundance of 3,3',4,5'-tetrahydroxystilbene, in Hippocampus (PMID 36683009)
- [[Aluminum Chloride co-treated with Galactose] affects lipid metabolic process] which results in increased abundance of 7-ketocholesterol, in Hippocampus (PMID 36683009)
- [[Aluminum Chloride co-treated with Galactose] affects lipid metabolic process] which results in increased abundance of Glucosylceramides, in Hippocampus (PMID 36683009)
- [[Aluminum Chloride co-treated with Galactose] affects lipid metabolic process] which results in increased abundance of quercetin-3,4'-O-diglucoside, in Hippocampus (PMID 36683009)
- Finasteride inhibits the reaction [[Galactose results in increased lipid oxidation] which results in increased abundance of Malondialdehyde], in Serum (PMID 39265715)
- Galactose results in increased lipid oxidation, in Brain (PMID 28302704)
- Galactose results in increased lipid oxidation, in Liver (PMID 32295448)
- Galactose results in increased lipid oxidation, in Testis (PMID 32295448)
- Galactose results in increased lipid oxidation, in Liver, Mitochondria (PMID 32295448)
- Galactose results in increased lipid oxidation, in Testis, Mitochondria (PMID 32295448)
- Galactose results in increased lipid oxidation, in Serum (PMID 39265715)
- [Galactose results in increased lipid oxidation] which results in increased abundance of Malondialdehyde, in Brain (PMID 28302704)
- [Galactose results in increased lipid oxidation] which results in increased abundance of Malondialdehyde, in Liver (PMID 32295448)
- [Galactose results in increased lipid oxidation] which results in increased abundance of Malondialdehyde, in Testis (PMID 32295448)
- [Galactose results in increased lipid oxidation] which results in increased abundance of Malondialdehyde, in Liver, Mitochondria (PMID 32295448)
- [Galactose results in increased lipid oxidation] which results in increased abundance of Malondialdehyde, in Testis, Mitochondria (PMID 32295448)
- [Galactose results in increased lipid oxidation] which results in increased abundance of Malondialdehyde, in Serum (PMID 39265715)
- [Aluminum Chloride co-treated with Galactose] results in decreased memory (PMID 36683009)
- candesartan inhibits the reaction [Galactose affects memory] (PMID 34906534)
- Galactose affects memory (PMID 34906534)
- agomelatine inhibits the reaction [Galactose results in increased microglial cell proliferation], in Hippocampus, Microglia (PMID 34673010)
- Galactose results in increased microglial cell proliferation, in Hippocampus, Microglia (PMID 34673010)
- Melatonin inhibits the reaction [Galactose results in increased microglial cell proliferation], in Hippocampus, Microglia (PMID 34673010)
- [Glucose deficiency co-treated with Galactose co-treated with Pyruvic Acid] results in increased mitochondrial ATP synthesis coupled electron transport, in Myoblasts, Cardiac, Cell Line (PMID 25997894)
- [[Glucose deficiency co-treated with Galactose co-treated with Pyruvic Acid] results in increased mitochondrial ATP synthesis coupled electron transport] which affects the susceptibility to Doxorubicin, in Myoblasts, Cardiac, Cell Line (PMID 25997894)
- [Galactose affects regulation of mitochondrial membrane potential] which results in increased mitochondrial depolarization, in Heart, Mitochondria (PMID 39265715)
- Galactose results in increased mitochondrial depolarization, in Heart, Mitochondria (PMID 39265715)
- Galactose results in increased mitochondrion disassembly, in Cerebral Cortex, CA1 Region, Hippocampal (PMID 25892055)
- Saponins inhibits the reaction [Galactose results in increased mitochondrion disassembly], in Cerebral Cortex (PMID 25892055)
- [Galactose co-treated with Glucose deficiency] promotes the reaction [Isoxazoles results in increased negative regulation of cell population proliferation], in Muscle Fibers, Skeletal, Cell Line (PMID 28942197)
- [Galactose co-treated with Glucose deficiency] results in increased negative regulation of glycolytic process, in Muscle Fibers, Skeletal, Cell Line, Mitochondria (PMID 28942197)
- Galactose promotes the reaction [Sunitinib results in increased negative regulation of mitochondrial membrane potential], in Myoblasts, Cardiac, Cell Line (PMID 31445075)
- Galactose results in increased negative regulation of superoxide dismutase activity, in Serum (PMID 28302704)
- Galactose affects nitric oxide metabolic process, in Testis (PMID 35259467)
- [Galactose affects nitric oxide metabolic process] which results in increased abundance of Nitric Oxide, in Testis (PMID 35259467)
- sodium arsenite promotes the reaction [[Galactose affects nitric oxide metabolic process] which results in increased abundance of Nitric Oxide], in Testis (PMID 35259467)
- Galactose results in decreased nuclear membrane organization, in Cerebral Cortex, CA1 Region, Hippocampal (PMID 25892055)
- Saponins inhibits the reaction [Galactose results in decreased nuclear membrane organization], in Cerebral Cortex (PMID 25892055)
- Galactose promotes the reaction [Sunitinib results in increased positive regulation of cell death], in Myoblasts, Cardiac, Cell Line (PMID 31445075)
- [Galactose co-treated with Glucose deficiency] inhibits the reaction [Isoxazoles results in increased positive regulation of glycolytic process], in Muscle Fibers, Skeletal, Cell Line (PMID 28942197)
- [Glucose deficiency co-treated with Galactose co-treated with Pyruvic Acid] results in increased positive regulation of mitochondrial DNA replication, in Myoblasts, Cardiac, Cell Line (PMID 25997894)
- [Glucose deficiency co-treated with Galactose co-treated with Pyruvic Acid] results in increased positive regulation of oxygen metabolic process, in Myoblasts, Cardiac, Cell Line (PMID 25997894)
- Galactose results in decreased protein lipidation involved in autophagosome assembly, in Hippocampus (PMID 28302704)
- Galactose results in increased protein oxidation, in Liver (PMID 17211565)
- Galactose results in increased protein oxidation, in Brain (PMID 17211565)
- Galactose results in increased protein oxidation, in Testis (PMID 35259467)
- Quercetin inhibits the reaction [Galactose results in increased protein oxidation], in Liver (PMID 17211565)
- Quercetin inhibits the reaction [Galactose results in increased protein oxidation], in Brain (PMID 17211565)
- sodium arsenite promotes the reaction [Galactose results in increased protein oxidation], in Testis (PMID 35259467)
- agomelatine inhibits the reaction [[Galactose affects reactive oxygen species metabolic process] which results in increased abundance of Reactive Oxygen Species], in Hippocampus (PMID 34673010)
- Galactose affects reactive oxygen species metabolic process, in Hippocampus (PMID 34673010)
- Galactose affects reactive oxygen species metabolic process, in Testis (PMID 35259467)
- [Galactose affects reactive oxygen species metabolic process] which results in increased abundance of Reactive Oxygen Species, in Hippocampus (PMID 34673010)
- [Galactose affects reactive oxygen species metabolic process] which results in increased abundance of Reactive Oxygen Species, in Testis (PMID 35259467)
- Galactose results in increased reactive oxygen species metabolic process, in Cell Line, Tumor (PMID 25892055)
- Galactose results in increased reactive oxygen species metabolic process, in Heart, Mitochondria (PMID 39265715)
- [Galactose results in increased reactive oxygen species metabolic process] which results in increased abundance of Reactive Oxygen Species, in Heart, Mitochondria (PMID 39265715)
- Melatonin inhibits the reaction [[Galactose affects reactive oxygen species metabolic process] which results in increased abundance of Reactive Oxygen Species], in Hippocampus (PMID 34673010)
- Saponins inhibits the reaction [Galactose results in increased reactive oxygen species metabolic process], in Cell Line, Tumor (PMID 25892055)
- sodium arsenite promotes the reaction [[Galactose affects reactive oxygen species metabolic process] which results in increased abundance of Reactive Oxygen Species], in Testis (PMID 35259467)
- Galactose affects regulation of mitochondrial membrane permeability, in Liver, Mitochondria (PMID 32295448)
- Galactose affects regulation of mitochondrial membrane potential, in Testis, Mitochondria (PMID 35259467)
- Galactose affects regulation of mitochondrial membrane potential, in Heart, Mitochondria (PMID 39265715)
- sodium arsenite promotes the reaction [Galactose affects regulation of mitochondrial membrane potential], in Testis, Mitochondria (PMID 35259467)
- agomelatine inhibits the reaction [Galactose results in decreased short-term memory] (PMID 34673010)
- Galactose results in decreased short-term memory (PMID 34673010)
- Melatonin inhibits the reaction [Galactose results in decreased short-term memory] (PMID 34673010)
- Galactose results in decreased spermatogenesis, in Epididymis (PMID 35259467)
- Galactose results in decreased spermatogenesis, in Testis (PMID 32295448)
- sodium arsenite promotes the reaction [Galactose results in decreased spermatogenesis], in Epididymis (PMID 35259467)
- Galactose results in decreased sperm motility, in Epididymis (PMID 35259467)
- Galactose results in decreased sperm motility, in Testis (PMID 32295448)
- sodium arsenite promotes the reaction [Galactose results in decreased sperm motility], in Epididymis (PMID 35259467)
- Galactose affects superoxide dismutase activity, in Liver (PMID 32295448)
- Galactose affects superoxide dismutase activity, in Testis (PMID 32295448)
- Galactose results in decreased superoxide dismutase activity, in Cerebral Cortex (PMID 25892055)
- Galactose results in decreased superoxide dismutase activity, in Liver (PMID 17211565)
- Galactose results in decreased superoxide dismutase activity, in Brain (PMID 17211565)
- Galactose results in decreased superoxide dismutase activity, in Testis (PMID 35259467)
- Quercetin inhibits the reaction [Galactose results in decreased superoxide dismutase activity], in Liver (PMID 17211565)
- Quercetin inhibits the reaction [Galactose results in decreased superoxide dismutase activity], in Brain (PMID 17211565)
- Saponins inhibits the reaction [Galactose results in decreased superoxide dismutase activity], in Cerebral Cortex (PMID 25892055)
- sodium arsenite promotes the reaction [Galactose results in decreased superoxide dismutase activity], in Testis (PMID 35259467)
- Finasteride inhibits the reaction [[Galactose affects testosterone biosynthetic process] which results in increased abundance of Testosterone], in Serum (PMID 39265715)
- Galactose affects testosterone biosynthetic process, in Serum (PMID 39265715)
- [Galactose affects testosterone biosynthetic process] which results in increased abundance of Testosterone, in Serum (PMID 39265715)
- Galactose results in increased translation, in Testis, Spermatids (PMID 7251582)
- Galactose affects triglyceride metabolic process, in Serum (PMID 39265715)
- [Galactose affects triglyceride metabolic process] which results in increased abundance of Triglycerides, in Serum (PMID 39265715)
